A lipid-related gene of Arabidopsis thaliana (LIPID MAPS Proteome Database).

EC Number: 3.5.1.-
KEGG pathways: Metabolic pathways
GO function: UDP-3-O-[3-hydroxymyristoyl] N-acetylglucosamine deacetylase activity (IMP)
GO process: lipid A biosynthetic process (IEA); lipid X metabolic process (IMP)
GO component: mitochondrion (IDA)
Domains: Ribosomal protein S5 domain 2-type fold; UDP-3-O-acyl N-acetylglucosamine deacetylase; UDP-3-O-acyl N-acetylglucosamine deacetylase, C-terminal; UDP-3-O-acyl N-acetylglucosamine deacetylase, N-terminal

Together, these records describe LPXC5, probable UDP-3-O-[3-hydroxymyristoyl] N-acetylglucosamine deacetylase 5 (Arabidopsis thaliana).